Comparative transcriptomics reveal different genetic adaptations of biofilm formation in Bacillus subtilis isolate 1JN2 in response to Cd2+ treatment
Comparative transcriptomics reveal different genetic adaptations of biofilm formation in Bacillus subtilis isolate 1JN2 in response to Cd2+ treatment. Wei Yang, et al. Front Microbiol. 2022;13:1002482. PMC9577173, F6

Kyoto Encyclopedia of Genes and Genomes (KEGG) pathway annotation of the genes involved in flagella encoding and assembly of B. subtilis 1JN2 after Cd2+ treatment. Genes markered with red indicate up-regulation.
